Pathway figure: Intracellular sensing of viral genomes and viral evasion
Paper: Intracellular sensing of viral genomes and viral evasion. Hyun-Cheol Lee, et al. Exp Mol Med. 2019 Dec;51(12):153. PMC6906418, F1
Candidate Homo sapiens genes, from OCR of the figure and alias matching: TRIM25, TRIM4, RNF135, UBE2D3, USP15, TRIM38, DDX60, HDAC6, USP4, STAT4, FBXW7, SSB, G3BP1, ZCCHC3, DDX6, RNF125, RNF122, USP3, USP21, CYLD, USP14, RNF123, NLRC5, TRIM40, DAPK1, LRRC25, DHX29, RIOK3, TRIM65, TRIM13, ARRDC4, ARL5B, TRAF3, MAVS, IRF3, IRF7, MEX3C, TBK1, NEB
Candidate Mus musculus genes, from OCR of the figure and alias matching: Trim25, Rnf135, Ube2d3, Usp15, Trim38, Ddx60, Hdac6, Usp4, Src, Stat4, Fbxw7, G3bp1, Zcchc3, Ddx6, Rnf125, Rnf122, Usp3, Usp21, Cyld, Usp14, Rnf123, Nlrc5, Trim40, Dapk1, Lrrc25, Dhx29, Riok3, Trim65, Trim13, Arrdc4, Arl5b, Traf3, Mavs, Irf3, Irf7, Mex3c, Tbk1, Neb

Caption: Schematic presentation of positive and negative regulators of RLRs (Top) and melanoma differentiation-associated protein-5 (MDA5) (Bottom) through PTMs or non-PTMs and immune invasion viral proteins interacting with RIG-I (Top) and MDA5 (Bottom). The RLR-MAVS pathway includes the key cytosolic sensors RIG-I and MDA5, which detect viral RNA. These sensors subsequently interact with the central antiviral signaling protein MAVS, which in turn activates the transcription factors NF-κB and IRF3/IRF7 via the cytosolic kinases IKK and TBK1/IKKε, respectively. Activated transcription factors NF-κB, IRF7 and IRF3 translocate to the nucleus and induce transcription of type I IFN and pro-inflammatory genes
